Curated chemical-gene interactions, Comparative Toxicogenomics Database
Organism: Sus scrofa

Interactions in context:
- the compound inhibits the reaction [SLC22A2 protein results in increased uptake of Tetraethylammonium] (PMID 19605544)

Compound: Rutin (MeSH D012431)
